Salb-GEM: Mannitol Metabolism
Organism: Streptomyces albus J1074
1 reaction.
The model file names no subsystems; reactions are grouped by the subsystem or pathway that their identifiers have in BiGG, VMH, KEGG or MetaCyc, so a group may be only a fragment of its pathway.

- D-Mannitol + Nicotinamide adenine dinucleotide ⇌ D-Fructose + H+ + Nicotinamide adenine dinucleotide - reduced in the cytoplasm. mannitol 2-dehydrogenase (EC 1.1.1.67), no gene assigned. Included for functional mannitol metabolism